mmu-miR-216a-5p
Mus musculus, miRTarBase

Content: experimentally tested microRNA to target interactions; genes are those of the organism named

Repressed targets with strong evidence (2):
- Pten (phosphatase and tensin homolog): Luciferase reporter assay, Western blot (site CACAGGAAAUUUCAACUUGAGAUUC); PMID 19543271
- Hmgb1 (high mobility group box 1): HITS-CLIP, luciferasereporterassay, westernblotting, qrt-pcr (site GGAUUUUUUUUUGAGAUUAUC); HITS-CLIP, luciferasereporterassay, westernblotting, qrt-pcr (site aauuuugugguuuucGAGAUUa); PMID 25083871, 34017370

Weak evidence from HITS-CLIP, PMID 21258322 (5):
- Mysm1 (myb-like, SWIRM and MPN domains 1)
- Vsx1 (visual system homeobox 1)
- Grin2b (glutamate receptor, ionotropic, NMDA2B (epsilon 2))
- Adat1 (adenosine deaminase, tRNA-specific 1)
- Ap3s2 (adaptor-related protein complex 3, sigma 2 subunit)

Weak evidence from HITS-CLIP, PMID 23597149 (1):
Synb

Weak evidence from HITS-CLIP, PMID 25083871 (8):
Camta1, Ranbp10, Tcp11l2, Esr1, Atf6, Pgm5, Map3k7, Cacna1g
